Organisms with evidence: Prunella vulgaris, Saccharomyces cerevisiae, Tapinella panuoides, Pseudomonas aeruginosa, Arabidopsis thaliana, Homo sapiens, Rattus norvegicus, Escherichia coli str. K-12 substr. MG1655, Bacillus subtilis, Streptomyces lincolnensis, Papaver somniferum, Enterococcus faecalis EnGen0310 = MMH594, Drosophila melanogaster, Rhodiola sachalinensis, Methanocaldococcus jannaschii, Rhodiola rosea, Thalictrum flavum, Coptis japonica var. dissecta, Coptis japonica, Eschscholzia californica
Source: MetaCyc

Steps:
1. 3-(4-hydroxyphenyl)pyruvate + L-glutamate <=> L-tyrosine + 2-oxoglutarate (EC 2.6.1.1, 2.6.1.57, 2.6.1.5, 2.6.1.27)
   enzyme: tyrosine aminotransferase [Prunella vulgaris], encoded by tat (A0A0U1ZFM1); cofactors: pyridoxal 5'-phosphate; located in cytosol
   enzyme: L-tyrosine transaminase, gene not recorded; activated by pyridoxal 5'-phosphate
   enzyme: L-tyrosine:2-oxoglutarate aminotransferase [Saccharomyces cerevisiae], encoded by ARO8 (YGL202W); cofactors: pyridoxal 5'-phosphate
   enzyme: L-tyrosine:2-oxoglutarate aminotransferase [Tapinella panuoides], encoded by atrD (B7STY2)
   enzyme: tyrosine aminotransferase [Pseudomonas aeruginosa], encoded by phhC (PA0870)
   enzyme: L-tyrosine:2-oxoglutarate aminotransferase [Saccharomyces cerevisiae], encoded by ARO9 (YHR137W)
   enzyme: L-tyrosine:2-oxoglutarate aminotransferase [Arabidopsis thaliana], encoded by TAA1 (At1g70560); located in cytoplasm
   enzyme: tyrosine aminotransferase, gene not recorded (protein subunit TAT 2); inhibited by α-aminooxy-β-phenylpropionate, (R)-3-(3,4-dihydroxyphenyl)lactate, carboxymethoxylamine
   enzyme: tyrosine aminotransferase [Homo sapiens], encoded by TAT (P17735); cofactors: pyridoxal 5'-phosphate
   enzyme: tyrosine aminotransferase [Rattus norvegicus], encoded by Tat (P04694); cofactors: pyridoxal 5'-phosphate
   enzyme: tyrosine aminotransferase [Escherichia coli], encoded by aspC (b0928); located in cytosol
   enzyme: tyrosine aminotransferase [Escherichia coli], encoded by tyrB (b4054); cofactors: pyridoxal 5'-phosphate; inhibited by 3-methyl-2-oxobutanoate, L-leucine, L-tyrosine; located in cytosol
   enzyme: tyrosine aminotransferase, gene not recorded (protein subunits of TAT1); inhibited by (R)-3-(3,4-dihydroxyphenyl)lactate, α-aminooxy-β-phenylpropionate, carboxymethoxylamine
   enzyme: tyrosine aminotransferase [Bacillus subtilis], encoded by aroJ
2. 2 L-tyrosine + oxygen => 2 L-dopa
   enzyme: L-tyrosine monooxygenase, gene not recorded (protein tyrosinase); inhibited by phenylthiourea, oxygen, diethyldithiocarbamate
   enzyme: L-tyrosine monooxygenase [Streptomyces lincolnensis], encoded by lmbB2 (Q54355)
   enzyme: L-tyrosinase monooxygenase (soluble), gene not recorded; activated by sodium dodecyl sulfate
   enzyme: L-tyrosine monooxygenase, gene not recorded (protein subunit 1 tyrosinase + subunit 2 tyrosinase); cofactors: Cu2+; inhibited by 2-mercaptobenzothiazole, tropolone
   enzyme: L-tyrosinase monooxygenase (membrane-bound), gene not recorded; activated by sodium dodecyl sulfate
   enzyme: L-tyrosine monooxygenase [Homo sapiens], encoded by TYR (P14679); cofactors: Cu2+
3. H+ + L-dopa => dopamine + CO2 (EC 4.1.1.28)
   enzyme: dopa decarboxylase, gene not recorded; cofactors: pyridoxal 5'-phosphate
   enzyme: dopa decarboxylase, gene not recorded
   enzyme: dopa decarboxylase [Homo sapiens], encoded by DDC (P20711); cofactors: pyridoxal 5'-phosphate
   enzyme: dopa decarboxylase [Papaver somniferum], encoded by TYDC1, TYDC2
   enzyme: dopa decarboxylase [Enterococcus faecalis EnGen0310 = MMH594], encoded by tyrDC (EFMMH594_12992)
4. L-tyrosine + H+ => tyramine + CO2 (EC 4.1.1.28, 4.1.1.25)
   enzyme: tyrosine decarboxylase, gene not recorded
   enzyme: tyrosine decarboxylase [Drosophila melanogaster], encoded by Tdc2 (A1Z6N4)
   enzyme: tyrosine decarboxylase [Rhodiola sachalinensis], encoded by TyrDC (Q1KLR8)
   enzyme: L-tyrosine decarboxylase [Methanocaldococcus jannaschii], encoded by mfnA (MJ0050); cofactors: pyridoxal 5'-phosphate; inhibited by o-methylhydroxylamine, hydroxylamine
   enzyme: tyrosine decarboxylase [Papaver somniferum], encoded by TYDC1, TYDC2
   enzyme: tyrosine decarboxylase [Rhodiola rosea], encoded by TyrDC
   enzyme: tyrosine decarboxylase [Enterococcus faecalis EnGen0310 = MMH594], encoded by tyrDC (EFMMH594_12992)
   follows step 1
5. tyramine + (6R)-L-erythro-5,6,7,8-tetrahydrobiopterin + oxygen => dopamine + 4a-hydroxy-L-erythro-5,6,7,8-tetrahydrobiopterin (EC 1.14.16.2)
   no enzyme is linked to this step in the database
6. 3-(4-hydroxyphenyl)pyruvate + H+ => (4-hydroxyphenyl)acetaldehyde + CO2 (EC 4.1.1.80)
   enzyme: 4-hydroxyphenylpyruvate carboxy-lyase [Saccharomyces cerevisiae], encoded by PDC1 (YLR044C), PDC6 (YGR087C)
   enzyme: 4-hydroxyphenylpyruvate decarboxylase, gene not recorded
7. dopamine + (4-hydroxyphenyl)acetaldehyde => H2O + (S)-norcoclaurine (EC 4.2.1.78)
   enzyme: norcoclaurine synthase, gene not recorded
   enzyme: norcoclaurine synthase, gene not recorded; cofactors: Fe2+; inhibited by o-phenanthroline
   enzyme: norcoclaurine synthase [Thalictrum flavum], encoded by AY376412
   enzyme: norcoclaurine synthase [Coptis japonica], encoded by NCS1; located in cytosol
   follows step 3, 5
8. S-adenosyl-L-methionine + (S)-norcoclaurine => H+ + S-adenosyl-L-homocysteine + (S)-coclaurine (EC 2.1.1.128)
   enzyme: (S)-norcoclaurine 6-O-methyltransferase, gene not recorded
   enzyme: S-adenosyl-L-methionine:norcoclaurine 6-O-methyltransferase [Coptis japonica], encoded by 6OMT (Q9LEL6); inhibited by berberine, S-adenosyl-L-homocysteine, Ni2+, Mn2+, Fe2+, Zn2+, Co2+, Cu2+
   enzyme: (S)-norcoclaurine 6-O-methyltransferase [Papaver somniferum], encoded by 6OMT
9. S-adenosyl-L-methionine + (S)-coclaurine => H+ + (S)-N-methylcoclaurine + S-adenosyl-L-homocysteine (EC 2.1.1.140)
   enzyme: (S)-coclaurine N-methyltransferase [Coptis japonica], encoded by CNMT (Q948P7); inhibited by Mn2+, Co2+, Cu2+
10. (S)-N-methylcoclaurine + oxygen + a reduced [NADPH-hemoprotein reductase] => (S)-3'-hydroxy-N-methylcoclaurine + H2O + an oxidized [NADPH-hemoprotein reductase] (EC 1.14.14.102)
   enzyme: N-methylcoclaurine 3′-monooxygenase [Eschscholzia californica], encoded by CYP80B1v1 (O64899); cofactors: Cu2+
11. S-adenosyl-L-methionine + (S)-3'-hydroxy-N-methylcoclaurine => H+ + S-adenosyl-L-homocysteine + (S)-reticuline (EC 2.1.1.116)
   enzyme: 3'-hydroxy-N-methylcoclaurine 4'-O-methyltransferase [Coptis japonica], encoded by 4'OMT (Q9LEL5); inhibited by Ni2+, Co2+, Zn2+, Cu2+, Fe2+
   enzyme: 3′-hydroxy-N-methyl-(S)-coclaurine 4′-O-methyltransferase [Papaver somniferum], encoded by 4'OMT (Q7XB11)

Genes (28): tat, ARO8, atrD, phhC, ARO9, TAA1, TAT, Tat, aspC, tyrB, aroJ, lmbB2, TYR, DDC, TYDC1, TYDC2, tyrDC, Tdc2, TyrDC, mfnA, PDC1, PDC6, AY376412, NCS1, 6OMT, CNMT, CYP80B1v1, 4'OMT

The pathway described above is: (S)-reticuline biosynthesis I

Identifier: PWY-3581
Pathway class: (S)-reticuline biosynthesis
Linked pathways: (S)-reticuline -> sanguinarine and macarpine biosynthesis -> morphine biosynthesis -> berberine biosynthesis
Expected taxonomic range: Ranunculaceae; Papaveraceae; Menispermaceae; Magnoliaceae; Berberidaceae
